Mechanisms Underlying the Role of Myeloid-Derived Suppressor Cells in Clinical Diseases: Good or Bad
Mechanisms Underlying the Role of Myeloid-Derived Suppressor Cells in Clinical Diseases: Good or Bad. Yongtong Ge, et al. Immune Netw. 2021 Jun;21(3):e21. PMC8263212, F1

RNS, reactive nitrogen species.

Candidate Homo sapiens genes, from OCR of the figure and alias matching: APC, STAT1, ARG1, STAT3
